MNXR120485: reaction in the MetaNetX namespace

Reaction: (2S,3S,7R)-2,3-diamino-8-(1-carbamoyl-2-iminoimidazolidin-4-yl)-7-hydroxyoctanoate + L-alanyl-L-valine = 6-dehydroguadinomine B + H(+) + H2O
Mass and charge balanced.
Compounds:
- (2S,3S,7R)-2,3-diamino-8-(1-carbamoyl-2-iminoimidazolidin-4-yl)-7-hydroxyoctanoate (MNXM163618; metacycM:CPD-18229), C12H25N6O4, charge 1, SMILES N=C1NC(C[C@H](O)CCC[C@H]([NH3+])[C@H]([NH3+])C(=O)[O-])CN1C(N)=O
- L-alanyl-L-valine (MNXM729886; chebi:192471), C8H16N2O3, charge 0, SMILES CC(C)[C@H](NC(=O)[C@H](C)[NH3+])C(=O)[O-]
- 6-dehydroguadinomine B (MNXM164370; metacycM:CPD-18230), C20H38N8O6, charge 0, SMILES CC(C)[C@H](NC(=O)[C@H](C)NC(=O)[C@@H](N)[C@@H]([NH3+])CCC[C@@H](O)CC1CN(C(N)=O)C(=N)N1)C(=O)[O-]
- H(+) (MNXM1; mnx:PROTON), H, charge 1, SMILES [H+]
- H2O (WATER; mnx:WATER), H2O, charge 0, SMILES [H]O[H]

The same reaction in each source database:
- MetaCyc RXN-16901: (2S,3S,7R)-2,3-diamino-8-(1-carbamoyl-2-iminoimidazolidin-4-yl)-7-hydroxyoctanoate + L-alanyl-L-valine => 6-dehydroguadinomine B + H2O + H+
- ModelSEED rxn41293: Ala-Val + (2S,3S,7R)-2,3-diamino-8-(1-carbamoyl-2-iminoimidazolidin-4-yl)-7-hydroxyoctanoate = H2O + H+ + 6-dehydroguadinomine B
